Organism: Mycobacterium bovis (strain BCG / Tokyo 172 / ATCC 35737 / TMC 1019)

Member: Galactokinase, gene galK (JTY_0636), UniProt C1AKV1, EC 2.7.1.6
  alpha-D-galactose + ATP = alpha-D-galactose 1-phosphate + ADP + H(+) [RHEA:13553]
  Location: Cytoplasm
  Evidence for the pathway: by sequence model

Pathway: galactose metabolism (carbohydrate metabolism) in Mycobacterium bovis (strain BCG / Tokyo 172 / ATCC 35737 / TMC 1019).
